Bupropion
Homo sapiens, Comparative Toxicogenomics Database, MeSH D016642

Bupropion results in increased expression of mRNA:
- HMGCS1, SCD (PMID 16324787)
- TNFRSF10A, TNFRSF10B (PMID 21354251)

Bupropion affects the expression of mRNA:
- CD74, HLA-A, MR1 (PMID 25811541)

Bupropion results in increased activity of protein:
- CASP8, CASP9 (PMID 21354251)

Bupropion results in increased expression of protein:
- HSPA5 (PMID 21354251)
- SLC6A3 (PMID 27555326)

Bupropion results in increased phosphorylation of protein:
- EIF2S1 (PMID 21354251)

Bupropion results in decreased splicing of mRNA:
- XBP1 (PMID 21354251)

Interactions in context:
- Bupropion results in increased cleavage of and results in increased activity of CASP3 protein (PMID 21354251)
- 2-(4'-methoxybenzenesulfonyl)-2,3,4,9-tetrahydro-1H-pyrido(3,4-b)indole-3-carboxylic acid amide inhibits the reaction [CYP2B6 protein results in increased hydroxylation of Bupropion] (PMID 27387538)
- [5-bromotryptamine analog results in decreased activity of CYP2B6 protein] which results in decreased metabolism of Bupropion (PMID 26599973)
- [5-chlorotryptamine analog results in decreased activity of CYP2B6 protein] which results in decreased metabolism of Bupropion (PMID 26599973)
- [5-fluoro-alpha-methyltryptamine analog results in decreased activity of CYP2B6 protein] which results in decreased metabolism of Bupropion (PMID 26599973)
- [5-fluorotryptamine analog results in decreased activity of CYP2B6 protein] which results in decreased metabolism of Bupropion (PMID 26599973)
- [5-methoxy-N,N-diisopropyltryptamine analog results in decreased activity of CYP2B6 protein] which results in decreased metabolism of Bupropion (PMID 26599973)
- [5-methyltryptamine analog results in decreased activity of CYP2B6 protein] which results in decreased metabolism of Bupropion (PMID 26599973)
- [7-methyltryptamine analog results in decreased activity of CYP2B6 protein] which results in decreased metabolism of Bupropion (PMID 26599973)
- Camphor inhibits the reaction [CYP2B6 protein results in increased hydrolysis of Bupropion] (PMID 18611395)
- citral inhibits the reaction [CYP2B6 protein results in increased hydrolysis of Bupropion] (PMID 18611395)
- Clorgyline inhibits the reaction [CYP2B6 protein results in increased hydroxylation of Bupropion] (PMID 25656918)
- cyhalothrin inhibits the reaction [CYP2B6 protein results in increased hydroxylation of Bupropion] (PMID 22634058)
- CYP2B6 protein affects the metabolism of Bupropion (PMID 15626586)
- CYP2B6 protein results in increased hydrolysis of Bupropion (PMID 18611395)
- CYP2B6 protein results in increased hydroxylation of Bupropion (PMID 22634058, 23777987, 25656918)
- [CYP2B6 protein results in increased hydroxylation of Bupropion] which results in increased chemical synthesis of hydroxybupropion (PMID 35748891)
- CYP2B6 protein results in increased metabolism of Bupropion (PMID 15155557, 15769884, 16124035)
- [CYP2B6 protein results in increased metabolism of Bupropion] which results in increased chemical synthesis of hydroxybupropion (PMID 25084468, 32198085, 35366062)
- [CYP2B6 protein results in increased metabolism of Bupropion] which results in increased chemical synthesis of radafaxine (PMID 19135037)
- decamethrin inhibits the reaction [CYP2B6 protein results in increased hydroxylation of Bupropion] (PMID 22634058)
- [efavirenz results in decreased activity of CYP2B6 protein] which results in decreased metabolism of Bupropion (PMID 26599973)
- Eucalyptol inhibits the reaction [CYP2B6 protein results in increased hydrolysis of Bupropion] (PMID 18611395)
- Fenitrothion inhibits the reaction [CYP2B6 protein results in increased hydroxylation of Bupropion] (PMID 22634058)
- fenvalerate inhibits the reaction [CYP2B6 protein results in increased hydroxylation of Bupropion] (PMID 22634058)
- geraniol inhibits the reaction [CYP2B6 protein results in increased hydrolysis of Bupropion] (PMID 18611395)
- [indopan analog results in decreased activity of CYP2B6 protein] which results in decreased metabolism of Bupropion (PMID 26599973)
- [indopan results in decreased activity of CYP2B6 protein] which results in decreased metabolism of Bupropion (PMID 26599973)
- isoborneol inhibits the reaction [CYP2B6 protein results in increased hydrolysis of Bupropion] (PMID 18611395)
- Menthol inhibits the reaction [CYP2B6 protein results in increased hydrolysis of Bupropion] (PMID 18611395)
- [Methoxydimethyltryptamines analog results in decreased activity of CYP2B6 protein] which results in decreased metabolism of Bupropion (PMID 26599973)
- methyl 2-(2-acetoxy-6,7-dihydrothieno(3,2-c)pyridin-5(4H)-yl)-2-(2-chlorophenyl)acetate inhibits the reaction [CYP2B6 protein results in increased hydroxylation of Bupropion] (PMID 34910929)
- [N,N-diallyl-5-methoxytryptamine results in decreased activity of CYP2B6 protein] which results in decreased metabolism of Bupropion (PMID 26599973)
- [N,N-diisopropyltryptamine analog results in decreased activity of CYP2B6 protein] which results in decreased metabolism of Bupropion (PMID 26599973)
- notopterol inhibits the reaction [CYP2B6 protein results in increased metabolism of Bupropion] (PMID 32198085)
- notopterol inhibits the reaction [[CYP2B6 protein results in increased metabolism of Bupropion] which results in increased chemical synthesis of hydroxybupropion] (PMID 32198085)
- Pargyline inhibits the reaction [CYP2B6 protein results in increased hydroxylation of Bupropion] (PMID 25656918)
- Paroxetine inhibits the reaction [CYP2B6 protein results in increased metabolism of Bupropion] (PMID 21915887)
- perillaldehyde inhibits the reaction [CYP2B6 protein results in increased hydrolysis of Bupropion] (PMID 18611395)
- Phenelzine inhibits the reaction [CYP2B6 protein results in increased hydroxylation of Bupropion] (PMID 25656918)
- Selegiline inhibits the reaction [CYP2B6 protein results in increased hydroxylation of Bupropion] (PMID 25656918)
- [Sertraline results in decreased activity of CYP2B6 protein] which results in decreased metabolism of Bupropion (PMID 26599973)
- sibutramine inhibits the reaction [CYP2B6 protein results in increased hydroxylation of Bupropion] (PMID 23777987)
- Thiotepa inhibits the reaction [CYP2B6 protein results in increased hydrolysis of Bupropion] (PMID 18611395)
- Thiotepa inhibits the reaction [CYP2B6 protein results in increased hydroxylation of Bupropion] (PMID 23777987)
- Ticlopidine inhibits the reaction [CYP2B6 protein results in increased metabolism of Bupropion] (PMID 23850985)
- Ticrynafen inhibits the reaction [CYP2B6 protein results in increased metabolism of Bupropion] (PMID 21915887)
- Tranylcypromine inhibits the reaction [CYP2B6 protein results in increased metabolism of Bupropion] (PMID 28119166)
- [Tryptamines analog results in decreased activity of CYP2B6 protein] which results in decreased metabolism of Bupropion (PMID 26599973)
- CYP2C19 gene polymorphism affects the metabolism of and affects the abundance of Bupropion (PMID 25187485)
- [Bupropion co-treated with SLC6A3 protein] results in increased expression of FOS protein (PMID 12112414)
- Bupropion inhibits the reaction [[Dopamine co-treated with SLC6A3 protein] results in increased expression of FOS mRNA] (PMID 12112414)
- Bupropion inhibits the reaction [[Dopamine co-treated with SLC6A3 protein] results in increased expression of FOS protein] (PMID 12112414)
- Bupropion results in increased phosphorylation of and results in increased activity of MAPK14 protein (PMID 21354251)
- Bupropion results in increased phosphorylation of and results in increased activity of MAPK8 protein (PMID 21354251)
- NR1I3 mRNA results in increased hydroxylation of Bupropion (PMID 32428594)
- SEC24D protein results in increased susceptibility to Bupropion (PMID 27555326)
- Bupropion inhibits the reaction [SLC22A2 protein results in increased uptake of 4-(4-dimethylaminostyryl)-1-methylpyridinium] (PMID 21599003)
- Bupropion inhibits the reaction [SLC6A3 protein mutant form results in decreased import of Dopamine] (PMID 27555326)
- Bupropion inhibits the reaction [SLC6A3 protein results in increased uptake of Dopamine] (PMID 31009648)
- Bupropion promotes the reaction [SLC6A3 protein results in increased import of Dopamine] (PMID 27555326)
- SLC6A3 protein polymorphism affects the susceptibility to Bupropion (PMID 31009648)
- [SLC6A3 protein polymorphism affects the susceptibility to Bupropion] which affects the uptake of Dopamine (PMID 31009648)
- SLC6A4 polymorphism affects the susceptibility to Bupropion (PMID 21658141)

Effects on cell and tissue processes:
- Bupropion results in decreased ATP biosynthetic process, in Hep G2 Cells (PMID 28645576)
- Bupropion results in decreased ATP biosynthetic process, in Hepatocytes, Cell Line (PMID 28645576)
- Bupropion results in increased cell death, in Hep G2 Cells (PMID 28645576)
- Bupropion results in increased cell death, in Hepatocytes, Cell Line (PMID 28645576)
- Bupropion results in increased lactate biosynthetic process, in Hepatocytes, Cell Line (PMID 28645576)
- Bupropion results in decreased NADH dehydrogenase (ubiquinone) activity, in Hep G2 Cells, Mitochondria (PMID 28645576)
- Bupropion results in increased positive regulation of protein localization to cell surface, in HEK293 Cells (PMID 27555326)
- [[Bupropion results in increased positive regulation of protein localization to cell surface] which affects the localization of SLC6A3 protein mutant form] which results in increased import of Dopamine, in HEK293 Cells (PMID 27555326)
- [[Bupropion results in increased positive regulation of protein localization to cell surface] which affects the localization of SLC6A3 protein] which results in increased import of Dopamine, in HEK293 Cells (PMID 27555326)
- [Bupropion results in increased positive regulation of protein localization to cell surface] which results in increased transport of and affects the localization of SLC6A3 protein, in HEK293 Cells (PMID 27555326)
- [Bupropion results in increased positive regulation of protein localization to cell surface] which results in increased transport of and affects the localization of SLC6A3 protein mutant form, in HEK293 Cells (PMID 27555326)
- SEC24D protein promotes the reaction [Bupropion results in increased positive regulation of protein localization to cell surface], in HEK293 Cells (PMID 27555326)
- SEC24D protein promotes the reaction [[Bupropion results in increased positive regulation of protein localization to cell surface] which results in increased transport of and affects the localization of SLC6A3 protein mutant form], in HEK293 Cells (PMID 27555326)
- Brefeldin A inhibits the reaction [Bupropion results in increased positive regulation of protein maturation], in HEK293 Cells (PMID 27555326)
- Brefeldin A inhibits the reaction [[Bupropion results in increased positive regulation of protein maturation] which affects the N-linked glycosylation of and results in increased transport of SLC6A3 protein mutant form], in HEK293 Cells (PMID 27555326)
- Bupropion results in increased positive regulation of protein maturation, in HEK293 Cells (PMID 27555326)
- [Bupropion results in increased positive regulation of protein maturation] which affects the N-linked glycosylation of SLC6A3 protein, in HEK293 Cells (PMID 27555326)
- [Bupropion results in increased positive regulation of protein maturation] which affects the N-linked glycosylation of SLC6A3 protein mutant form, in HEK293 Cells (PMID 27555326)
- SEC24D protein promotes the reaction [Bupropion results in increased positive regulation of protein maturation], in HEK293 Cells (PMID 27555326)
- SEC24D protein promotes the reaction [[Bupropion results in increased positive regulation of protein maturation] which affects the N-linked glycosylation of SLC6A3 protein mutant form], in HEK293 Cells (PMID 27555326)
- Bupropion affects regulation of blood pressure, in Cardiovascular System (PMID 16581115)
- Bupropion results in increased regulation of blood pressure, in Blood Vessels (PMID 7804386)
- Bupropion affects regulation of mitochondrial membrane potential, in Hep G2 Cells (PMID 28645576)
- Bupropion results in decreased succinate dehydrogenase (ubiquinone) activity, in Hep G2 Cells, Mitochondria (PMID 28645576)
- Bupropion results in increased superoxide anion generation, in Hepatocytes, Cell Line (PMID 28645576)
- [Anticonvulsants affects xenobiotic metabolic process] which affects the metabolism of and affects the abundance of Bupropion (PMID 25745819)
